acta2 (ZFIN:ZDB-GENE-030131-1229)
GO-CAM causal activity model. Organism: Danio rerio.

Annotated activities:
- acta2 acts causally upstream of or within blood circulation [PMID 26893369]
- acta2 acts causally upstream of or within heart contraction [PMID 26893369]